AMP biosynthesis via de novo pathway in Yersinia pestis bv. Antiqua (strain Nepal516)

Class: Purine metabolism

Sub-pathway: AMP from IMP
Step 1 of 2: Adenylosuccinate synthetase, gene purA (YPN_3293), UniProt Q1CEG0, EC 6.3.4.4
  IMP + L-aspartate + GTP = N(6)-(1,2-dicarboxyethyl)-AMP + GDP + phosphate + 2 H(+) [RHEA:15753]
  Cofactors: Mg(2+)
  Location: Cytoplasm
  Function: Plays an important role in the de novo pathway of purine nucleotide biosynthesis. Catalyzes the first committed step in the biosynthesis of AMP from IMP.
  Evidence for the pathway: by sequence model
